Caption: The phenylpropanoid biosynthetic pathway in plants. PAL phenylalanine ammonia-lyase; C4H cinnamate 4-hydroxylase; 4CL 4-coumaryl-CoA ligase; CHS, chalcone synthase; CHI chalcone isomerase; F3H, flavanone-3-hydroxylase; F3′H flavonoid-3′-hydroxylase; FLS flavonol synthase; GT glucosyltransferase; RT 3-O-rhamnosyltransferase; COMT caffeic O-methyltransferase; HQT hydroxycinnamoyl-CoA quinate hydroxycinnamoyltransferase; C3H 4-coumarate 3-hyroxylase
Paper: Identification and analysis of phenylpropanoid biosynthetic genes and phenylpropanoid accumulation in watercress (Nasturtium officinale R. Br.). Sun Ju Bong, et al. 3 Biotech. 2020 Jun;10(6):260. PMC7237559, F1
Pathway figure: Identification and analysis of phenylpropanoid biosynthetic genes and phenylpropanoid accumulation in watercress (Nasturtium officinale R. Br.)
